Target: ASMTL
Organism: Homo sapiens
Identifier: O95671
Protein name: Probable bifunctional dTTP/UTP pyrophosphatase/methyltransferase protein

Regulation collected from pathway and interaction resources:
Binding partners, no direction known: ASMTL [HINT, HPRD; PMID 24210219, 16189514]; KRT31 [HuRI, IntAct; PMID 25416956, 32296183]; TDO2 [HINT, HPRD, HuRI, IntAct, SPIKE; PMID 33961781, 16189514, 24722188, 25416956, 28514442, 32296183]

Intercellular roles and location: intracellular